MNXR151491: fructokinase

Reaction: UTP + keto-D-fructose = UDP + H(+) + keto-D-fructose 6-phosphate
Mass and charge balanced.
EC numbers: 2.7.1.4 (fructokinase)

The same reaction in each source database:
- SABIO-RK 13936: UTP + D-Fructose = UDP + D-Fructose 6-phosphate
